MNXR162188: Phospholipase D (22:6(4Z,7Z,10Z,13Z,16Z,19Z)/18:1(9Z)) (phosphatidylethanolamine)

Reaction: 1-4,7,10,13,16,19-docosahexaenoyl-2-9-octadecenoyl-sn-glycerol-3-phosphate + ethanolamine = Phosphatidylethanolamine(22:6(4Z,7Z,10Z,13Z,16Z,19Z)/18:1(9Z)) + H2O
Not balanced or not checked.
Compounds:
- 1-4,7,10,13,16,19-docosahexaenoyl-2-9-octadecenoyl-sn-glycerol-3-phosphate (MNXM1093587; biggM:pa226n31819Z)
- ethanolamine (MNXM218; chebi:57603), C2H8NO, charge 1, SMILES [NH3+]CCO
- Phosphatidylethanolamine(22:6(4Z,7Z,10Z,13Z,16Z,19Z)/18:1(9Z)) (MNXM1093915; biggM:pe226n31819Z)
- H2O (WATER; mnx:WATER), H2O, charge 0, SMILES [H]O[H]

The same reaction in each source database:
- BiGG PLDPE_DHA_OLE_c (Phospholipase D (22:6(4Z,7Z,10Z,13Z,16Z,19Z)/18:1(9Z)) (phosphatidylethanolamine)): Ethanolamine + H+ + 1-4,7,10,13,16,19-docosahexaenoyl-2-9-octadecenoyl-sn-glycerol-3-phosphate = H2O H2O + Phosphatidylethanolamine(22:6(4Z,7Z,10Z,13Z,16Z,19Z)/18:1(9Z))
